MNXR155087: CDP-diacylglycerol: myo-inositol 3-phosphatidyl transferase (18:2(9Z,12Z)/16:0)

Reaction: CDP-1,2-diacyl-sn-glycerol(18:2(9Z,12Z)/16:0) + myo-inositol = Phosphatidylinositol(18:2(9Z,12Z)/16:0) + CMP
Not balanced or not checked.

The same reaction in each source database:
- BiGG CDIPT_LNA_PALM_c (CDP-diacylglycerol: myo-inositol 3-phosphatidyl transferase (18:2(9Z,12Z)/16:0)): CMP C9H12N3O8P + H+ + Phosphatidylinositol(18:2(9Z,12Z)/16:0) = Myo-Inositol + CDP-1,2-diacyl-sn-glycerol(18:2(9Z,12Z)/16:0)
